Level of organisation: Cellular
Cell type: precursor cell
Organ: endometrium epithelium
Component: process cell proliferation (GO:0008283), object homeobox protein SIX1 (PR:000014896), action increased
Upstream events: Sine oculis homeobox 1 protein expression, increased
Downstream events: Endometrial squamous metaplasia, Increase; Increase, Hyperplasia (glandular epithelial cells of endometrium)
Taxa (evidence): Homo sapiens (high), Mus musculus (high)
Life stages: Embryo (high), Fetal (high), Adult (high)
Sex: Female (high)

Name: Promotion, Sine oculis homeobox 1 positive progenitor cells in endometrium
Key event 1066, AOP-Wiki

Part of:
- Early-life estrogen receptor agonism leading to endometrial adenosquamous carcinoma via promotion of sine oculis homeobox 1 progenitor cells (AOP 167, as key event)

How it works:
An increase in SIX1 positive progenitor cells is observed at the cellular level, in this case, occuring in the endometrium. While there are functional distinctions, progenitor cells are any cell that has the capacity to proliferate. The term is commonly used to indicate a cell that is in the process of cell division or has the potential to enter the cell cycle (Zemans and Downey 2016).

How it is measured or detected:
Measuring SIX1-positive cells takes place via detecting the presence of the SIX1 protein or its mRNA using molecular biology techniques. Including the following:
- Immunohistochemistry
- Immunofluorescence
- Flow cytometry
- Western blotting
- qRT-PCR

Taxonomic applicability:
Taxonomic Applicability
Increases in SIX1 positive progenitor cells in the endometrium are restricted to mammals as they are the only species group with that organ.
Lifestage Applicability
Endometrial SIX1 positive progenitor cells have been measured during embryonic development, as part of normal processes, and in adulthood in response to injury or cancer contexts.
Sex Applicability
This event is restricted to the endometrium and is therefore female specific.

References:
Coletta, R. D., McCoy, E. L., Burns, V., Kawakami, K., McManaman, J. L., Wysolmerski, J. J., & Ford, H. L. (2010). Characterization of the Six1 homeobox gene in normal mammary gland morphogenesis. BMC developmental biology, 10(1), 4.
McCoy, E. L., Iwanaga, R., Jedlicka, P., Abbey, N. S., Chodosh, L. A., Heichman, K. A., ... & Ford, H. L. (2009). Six1 expands the mouse mammary epithelial stem/progenitor cell pool and induces mammary tumors that undergo epithelial-mesenchymal transition. The Journal of clinical investigation, 119(9), 2663-2677
Micalizzi, D. S., Christensen, K. L., Jedlicka, P., Coletta, R. D., Barón, A. E., Harrell, J. C., ... & Ford, H. L. (2009). The Six1 homeoprotein induces human mammary carcinoma cells to undergo epithelial-mesenchymal transition and metastasis in mice through increasing TGF-β signaling. The Journal of clinical investigation, 119(9), 2678-2690.
Rachel L. Zemans, Gregory P. Downey, 15 - Injury and Repair, Editor(s): V. Courtney Broaddus, Robert J. Mason, Joel D. Ernst, Talmadge E. King, Stephen C. Lazarus, John F. Murray, Jay A. Nadel, Arthur S. Slutsky, Michael B. Gotway, Murray and Nadel's Textbook of Respiratory Medicine (Sixth Edition), W.B. Saunders, 2016, Pages 251-260.e9, ISBN 9781455733835, https://doi.org/10.1016/B978-1-4557-3383-5.00015-4. (https://www.sciencedirect.com/science/article/pii/B9781455733835000154)